4-hydroxy-3-methylbenzyl alcohol (cpd32876) in ModelSEED biochemistry

formula C8H10O2, charge 0, mass 138.166; SMILES Cc1cc(CO)ccc1O; InChIKey HSKGHUJMBLYPDO-UHFFFAOYSA-N

MetaCyc CPD-18289

Formed in:
- H2O + 2,4-Dimethylphenol + Acceptor <=> Donor-H2 + 4-hydroxy-3-methylbenzyl alcohol (rxn44950)
Consumed in:
- Acceptor + 4-hydroxy-3-methylbenzyl alcohol <=> Donor-H2 + 4-hydroxy-3-methylbenzaldehyde (rxn43325)